Possible Homo sapiens genes, matched automatically to the figure's text: DPT, ARG1, AMD1, MAT1A, MAT2B, MAT2A, OAZ1, AZIN1, ODC1, SPR, OAZ2, AZIN2, OAZ3, PAOX, SMOX, SRM, SMS, SAT1, SAT2, MTAP

Caption: The schematic shows pathways of adenine production and recycling in four proximal tubule cell subtypes that were identified from the kidneys of patients with diabetic kidney disease using single-cell RNA sequencing18. The top 1,000 marker genes for each proximal tubule subtype (with a maximum adjusted P value of 0.05) were mapped to the indicated enzymes involved in the polyamine metabolism pathway. Enzymes are depicted in ovals and metabolites in rectangles. The colour coding indicates the proximal tubule cell subtypes that are enriched for mRNA encoding the particular enzyme. Increases in the levels of these enzymes can lead to increased levels of adenine in these proximal tubule cell subtypes. As excess adenine is secreted in urine, urinary adenine is a potential biomarker of kidney disease. PT, proximal tubule; S1–S3, segments 1–3; dPT, degenerative proximal tubule; aPT, adaptive proximal tubule
Paper: Spatial metabolomics and multiomics integration for breakthroughs in precision medicine for kidney disease. Kumar Sharma, et al. Nat Rev Nephrol. 2026 Feb;22(2). PMC13264805, F2
Pathway figure: Pathways of adenine production and recycling in proximal tubule cells
